Reaction: H2O + 3alpha,7alpha-Dihydroxy-5beta-cholest-24-enoyl-CoA <-> 3alpha,7alpha,24-Trihydroxy-5beta-cholestanoyl-CoA (SABIO-RK)
Pathways: Metabolic pathways; Primary bile acid biosynthesis
KEGG Reaction: R04809